Text mining of the figure suggests these Homo sapiens genes: SMAD5, SMAD1, SMAD4

Caption: Acute inflammatory pain is characterized by an increase in production of inflammatory mediators and decrease in circulating levels of TGF-β1, which leads to decreased expression of ALK5 (1a,1b). In turn, this leads to a decrease in signaling through the ALK5 receptor and decreased phosphorylation of Smad2 and Smad3 (2). The decreased expression of p-Smad2 and p-Smad3 results in a lower level of translocation of these Smad isoforms to the nucleus and a corresponding downregulation of TGF-β/ALK5- mediated signaling (3). Our data also show decreased expression of the ALK1 receptor but this may be a compensatory response of the endothelium to maintain balance between ALK1- and ALK5-mediated signaling events. Interestingly, expression of p-Smad1/5/8 does not change, suggesting that the TGF-β/ALK1 pathway may predominate at the BBB during acute inflammatory pain. Overall, this causes dysregulation of the tight junction complex that is demarcated by altered expression of claudin-3, claudin-5, occludin and ZO-1 (4a). Additionally, functional expression of Oatp1a4 is increased (4b), leading to enhanced brain uptake of Oatp substrate drugs. The result of this signaling mechanism is an increase in blood–brain permeability and influx transport that is characterized by enhanced CNS drug delivery via the paracellular route or by Oatp1a4-mediated transport.
Paper: Targeting blood–brain barrier changes during inflammatory pain: an opportunity for optimizing CNS drug delivery. Patrick T Ronaldson, et al. Ther Deliv. ;2(8):1015-1041. PMC3313594, Figure 5
Pathway figure: Targeting blood–brain barrier changes during inflammatory pain: an opportunity for optimizing CNS drug delivery
